Caption: Pathway analysis results by the online bioinformatics platform MetaboAnalyst 5.0. The top left panel shows an overview of pathway analysis, with y‐axis denoting p value of pathway enrichment analysis and x‐axis representing impact of the selected metabolites on the pathway. The top right panel shows details of the enriched pathway: colored (i.e., not grey) elements represent metabolites in this pathway that are uploaded as “background”, with red and blue elements denoting “selected” and “unselected” metabolites by our method, respectively. The bottom panel supplies numerical details for the top figures
Paper: Dynamic Factor Analysis for Sparse and Irregular Longitudinal Data: An Application to Metabolite Measurements in a COVID‐19 Study. Jiachen Cai, et al. Stat Med. 2026 Mar 16;45(6-7). PMC12992701, F10
Pathway figure: Pathway analysis results by the online bioinformatics platform MetaboAnalyst 5
